Relations of Homo sapiens XKRX in Comparative Toxicogenomics Database, through Pathway Commons
This database curates links between chemicals and genes. Its gene-to-gene pairs are inferred by rule, often only because both genes are linked to the same chemical, so the cited papers may not show a direct effect.

XKRX has its expression controlled by NOG [PMID 27188386]; TGFB1 [PMID 30165855].
XKRX is affected by 17beta-estradiol [PMID 30165855, 31614463]; Arsenic [PMID 32525701]; Lactic Acid [PMID 30851411]; N-Nitrosopyrrolidine [PMID 32234424]; S-(1,2-dichlorovinyl)-L-cysteine [PMID 35811015]; aflatoxin B1 [PMID 22100608]; arsenite(3-) [PMID 23974009]; benzo[a]pyrene [PMID 27901495, 32234424]; bisphenol A [PMID 31601247]; dorsomorphin [PMID 27188386]; hydroquinone [PMID 31256213]; lipopolysaccharide [PMID 35811015]; panobinostat [PMID 27188386]; paracetamol [PMID 29067470]; perfluorononanoic acid [PMID 32588087]; silicon dioxide [PMID 25895662]; sodium arsenite [PMID 29301061]; trichostatin A [PMID 24935251]; valproic acid [PMID 24935251].